Narcotine hemiacetal
KEGG compound C20297

Properties
- Formula: C22H25NO7
- Exact mass: 415.1631
- Mol weight: 415.44

Reactions
- Papaveroxine <=> Narcotine hemiacetal (R10018)
- Narcotine hemiacetal + NAD+ <=> alpha-Narcotine + NADH + H+ (R10020, EC 1.1.1.415)
- 3-O-Acetylpapaveroxine + H2O <=> Narcotine hemiacetal + Acetate (R12347, EC 3.1.1.105)

Pathways
- Isoquinoline alkaloid biosynthesis (map00950)
- Metabolic pathways (map01100)
- Biosynthesis of secondary metabolites (map01110)

Modules
- Noscapine biosynthesis, (S)-reticuline => noscapine (M00946)

Cross-references
- PubChem: 340125638
